URB1 (URB1 ribosome biogenesis 1 homolog (S. cerevisiae))
Signalling relations curated in SPIKE. Organism: Homo sapiens.

- Interacts with: NCK1 [PMID 17474147]